Relations of Homo sapiens OR51B6 in Comparative Toxicogenomics Database, through Pathway Commons
Pathway Commons computed the links between genes from records about chemicals. Many just mean that two genes share a chemical or a treatment in the cited papers.

OR51B6 is affected by CGP 52608 [PMID 28238834].
OR51B6 is in a complex with RORA.